PPM1A
Type: protein
Organism: Homo sapiens
Identifier: P35813
Protein name: Protein phosphatase 1A

Curated causal relations that act on it:
PTEN (Phosphatidylinositol 3,4,5-trisphosphate 3-phosphatase and dual-specificity protein phosphatase PTEN) up-regulates PPM1A by binding.
  Evidence (PMID 18482992; Homo sapiens): Upon complex formation with pten, ppm1a is protected from degradation induced by the tgf-? Signaling. this study establishes a novel role for nuclear pten in the stabilization of ppm1a.